iron reduction and absorption (MetaCyc pathway; reactions matched in BKMS-react)

- ferric-chelate reductase (NADH) (EC 1.16.1.7) [Saccharomyces cerevisiae S288C FRE8; Arabidopsis thaliana FRO1, FRO2, FRO3, FRO4, FRO5, FRO6, FRO7, FRO8]: siderophore-bound Fe(II) + NAD+ + H+ = siderophore-bound Fe(III) + NADH
   note: natural substrates
   ids: MetaCyc FERRIC-CHELATE-REDUCTASE-RXN
- no enzyme assigned: siderophore-bound Fe(II) + H+ = siderophore + Fe2+
   note: natural substrates
   ids: MetaCyc RXN-14960
- no enzyme assigned: Fe2+ = Fe2+
   note: natural substrates
   ids: MetaCyc TRANS-RXN-171
Gene names in square brackets are Swiss-Prot proteins with that EC number.